o,p'-DDT
Homo sapiens, Comparative Toxicogenomics Database, MeSH C016340

O,p'-DDT results in increased expression of mRNA:
- ADAMTS9, ANAPC1, ANO1, ASRGL1, BNIP1, CABLES1, CAPN9, CARS1, CHAC2, DHRS3, EIF2B4, ERCC3, ETNK2, FOXD1, G0S2, GALNT4, GDPD5, GPR142, HES2, HIVEP1, IMPDH2, KCTD20, MAGEA3, MET, MFN2, MLPH, MRPS7, NEIL2, OLFM1, OLFML3, PDCD7, PIM1, PKM, PLPPR2, PRKAR2A, MAK16, RTL10, S1PR3, SCAND2P, SF3B5, SIAH2, SLC1A5, SLC31A1, SLCO2A1, TGFA, THBS1, TSKU, ZKSCAN2, ZMYM3 (PMID 19371625)
- AKR1C2, AP1AR, BEX2, C9orf72, CD55, CDCP1, CPNE7, DNER, E2F7, FBN2, FOLR3, GREM1, HRK, IL24, LARP6, LYST, MYCT1, NIBAN1, NPC1, OAF, OSCAR, RAB3IL1, SESN2, SLC35F5, SLC38A1, TFEC, THBD, TNFRSF14, TSPAN10 (PMID 18204070)
- BCL2, CCNA1, CTSD, FASLG, FOSL1, IL6R, ITGA6, NME1, SCGB1D2, SERPINA3, SERPINB5, SLC7A5, STC2, VEGFA (PMID 22609851)
- CYBA, CYBB, NCF1, NCF2, NCF4, NOX1 (PMID 35122929)
- ABCB1, ABCC2, ABCG2 (PMID 24464585)
- CHRM1, CHRM3, CHRNA1 (PMID 38615785)
- MMP2, MMP9, TERT (PMID 26225806)
- AR, KLF4 (PMID 33728745)
- BRCA1, CCND1 (PMID 20206645)
- CYP19A1, PTGS2 (PMID 20678559)
- CYP1A2, CYP2B6 (PMID 21924250)
- CYP3A11 (PMID 17035600)
- CYP3A4 (PMID 15795092)
- ESR1 (PMID 11922773)
- MUC5AC (PMID 34167450)
- PGR (PMID 11867264)
- PRL (PMID 8968093)
- TFF1 (PMID 18700809)

O,p'-DDT results in decreased expression of mRNA:
- CIRBP, FAM107A, FOLR1, GALR2, H2BC5, HAPLN3, HMGN2, KRT17, MANSC1, MAPK13, MEOX1, MFGE8, PELI1, PLA2G3, RMI2, SNHG32, SQLE, TGFB2, TMED4, TSC22D1, TSPAN12, TXNIP, VCPKMT (PMID 19371625)
- ALPK2, ASPM, CCL2, CCNE2, CD34, CDCA8, CX3CL1, FADS2, GRAMD2B, HMGCS1, HSPA2, IDI1, KIF20A, LDLR, LIPG, LRRC17, LXN, RBPMS, RRM2, SGO2, SPC25, TFF2 (PMID 18204070)
- CDH1, CTNNB1, TIMP1, TIMP2 (PMID 26225806)
- ESR1, ESR2 (PMID 18700809)
- SLC10A1, SLC22A1 (PMID 24464585)
- ARNT2 (PMID 21771643)
- PRLR (PMID 33728745)

O,p'-DDT results in increased activity of protein:
- CREB1, ELK1 (PMID 18791200)
- ESR1, ESR2 (PMID 15064155)
- CREBBP (PMID 22609851)
- CYP3A4 (PMID 17035600)
- ERBB2 (PMID 11222871)
- NR1I2 (PMID 15548381)
- NR1I3 (PMID 21924250)
- PI4KA (PMID 14994277)
- PRKACA (PMID 19526567)

O,p'-DDT results in increased expression of protein:
- CHRM1, CHRM3, CHRNA1 (PMID 38615785)
- BAX, CYCS (PMID 35122929)
- CYP19A1, PTGS2 (PMID 20678559)
- CYP2B6, CYP3A4 (PMID 15548381)
- BCL2 (PMID 10545406)

O,p'-DDT results in decreased activity of protein:
- ABCB1, ABCG2 (PMID 23169446)
- KCNA3, KCNH2 (PMID 21362439)
- AR (PMID 26867867)
- CAT (PMID 35122929)
- CYP19A1 (PMID 17599374)

O,p'-DDT results in increased phosphorylation of protein:
- CREB1, MAPK8, MAPK9 (PMID 20678559)
- MAPK1, MAPK3 (PMID 11222871)
- AKT1 (PMID 34167450)

O,p'-DDT binds to protein:
- AR, ESR1 (PMID 12676605)
- PGR (PMID 14579009)
- SHBG (PMID 25349334)

O,p'-DDT affects the localization of protein:
- FOS, JUN, RELA (PMID 34167450)
- CREB1 (PMID 20678559)

O,p'-DDT results in increased methylation of gene:
- CCDC85A, RECQL4, ZFPM2 (PMID 30822522)

O,p'-DDT results in decreased expression of protein:
- BCL2 (PMID 35122929)
- ESR1 (PMID 11867264)

O,p'-DDT results in increased expression of protein modified form:
- CASP3, CASP9 (PMID 35122929)

Interactions in context:
- o,p'-DDT inhibits the reaction [Aldosterone results in increased expression of ALPL mRNA] (PMID 29149346)
- Dihydrotestosterone inhibits the reaction [o,p'-DDT results in increased activity of AR protein] (PMID 15064155)
- o,p'-DDT binds to and results in decreased activity of AR protein (PMID 16111029, 20438827, 9705896)
- o,p'-DDT inhibits the reaction [[6-fluorotestosterone co-treated with Norgestrel] binds to and results in increased activity of AR protein] (PMID 33049310)
- o,p'-DDT inhibits the reaction [Dihydrotestosterone binds to and results in increased activity of AR protein] (PMID 12676605)
- o,p'-DDT inhibits the reaction [Dihydrotestosterone binds to AR protein] (PMID 14579009)
- o,p'-DDT inhibits the reaction [Dihydrotestosterone results in increased activity of AR protein] (PMID 26022396)
- o,p'-DDT inhibits the reaction [Metribolone results in increased activity of AR protein] (PMID 18324785)
- 1,3-bis(4-hydroxyphenyl)-4-methyl-5-(4-(2-piperidinylethoxy)phenol)-1H-pyrazole inhibits the reaction [o,p'-DDT results in decreased expression of ARNT2 mRNA] (PMID 21771643)
- Fulvestrant inhibits the reaction [o,p'-DDT results in increased expression of BCL2 protein] (PMID 10545406)
- 2-(2-amino-3-methoxyphenyl)-4H-1-benzopyran-4-one inhibits the reaction [o,p'-DDT results in increased expression of BRCA1 mRNA] (PMID 20206645)
- Fulvestrant inhibits the reaction [o,p'-DDT results in increased expression of BRCA1 mRNA] (PMID 20206645)
- Quercetin inhibits the reaction [o,p'-DDT results in increased expression of CASP3 protein modified form] (PMID 35122929)
- Quercetin inhibits the reaction [o,p'-DDT results in increased expression of CASP9 protein modified form] (PMID 35122929)
- Quercetin inhibits the reaction [o,p'-DDT results in decreased activity of CAT protein] (PMID 35122929)
- Fulvestrant inhibits the reaction [o,p'-DDT results in increased expression of CCND1 mRNA] (PMID 20206645)
- o,p'-DDT promotes the reaction [MAP2K6 protein results in increased activity of CREBBP protein] (PMID 22609851)
- SB 203580 inhibits the reaction [o,p'-DDT results in increased activity of CREBBP protein] (PMID 22609851)
- Quercetin inhibits the reaction [o,p'-DDT results in increased expression of CYBA mRNA] (PMID 35122929)
- Quercetin inhibits the reaction [o,p'-DDT results in increased expression of CYBB mRNA] (PMID 35122929)
- Quercetin inhibits the reaction [o,p'-DDT results in increased expression of CYCS protein] (PMID 35122929)
- 2-(2-amino-3-methoxyphenyl)-4H-1-benzopyran-4-one inhibits the reaction [o,p'-DDT results in increased expression of CYP19A1 protein] (PMID 20678559)
- 2-(4-morpholinyl)-8-phenyl-4H-1-benzopyran-4-one inhibits the reaction [o,p'-DDT results in increased expression of CYP19A1 protein] (PMID 20678559)
- 6-isopropoxy-9-oxoxanthene-2-carboxylic acid inhibits the reaction [o,p'-DDT results in increased expression of CYP19A1 mRNA] (PMID 20678559)
- 6-isopropoxy-9-oxoxanthene-2-carboxylic acid inhibits the reaction [o,p'-DDT results in increased expression of CYP19A1 protein] (PMID 20678559)
- AH 23848 inhibits the reaction [o,p'-DDT results in increased expression of CYP19A1 mRNA] (PMID 20678559)
- AH 23848 inhibits the reaction [o,p'-DDT results in increased expression of CYP19A1 protein] (PMID 20678559)
- [alpha-naphthoflavone results in decreased activity of CYP19A1 protein] which results in decreased susceptibility to o,p'-DDT (PMID 20678559)
- [Dichlorodiphenyl Dichloroethylene co-treated with o,p'-DDT] results in decreased activity of CYP19A1 protein (PMID 17599374)
- N-(2-(4-bromocinnamylamino)ethyl)-5-isoquinolinesulfonamide inhibits the reaction [o,p'-DDT results in increased expression of CYP19A1 protein] (PMID 20678559)
- N-(2-cyclohexyloxy-4-nitrophenyl)methanesulfonamide inhibits the reaction [o,p'-DDT results in increased expression of CYP19A1 mRNA] (PMID 20678559)
- N-(2-cyclohexyloxy-4-nitrophenyl)methanesulfonamide inhibits the reaction [o,p'-DDT results in increased expression of CYP19A1 protein] (PMID 20678559)
- [o,p'-DDT co-treated with Atrazine] results in increased activity of CYP19A1 protein (PMID 17599374)
- pyrazolanthrone inhibits the reaction [o,p'-DDT results in increased expression of CYP19A1 protein] (PMID 20678559)
- [vinclozolin co-treated with o,p'-DDT] results in decreased activity of CYP19A1 protein (PMID 17599374)
- o,p'-DDT inhibits the reaction [Androstenols inhibits the reaction [NR1I3 protein results in increased expression of CYP2B6 mRNA]] (PMID 10037683)
- Dactinomycin inhibits the reaction [o,p'-DDT results in increased expression of CYP3A4 mRNA] (PMID 15795092)
- 2-(2-amino-3-methoxyphenyl)-4H-1-benzopyran-4-one inhibits the reaction [o,p'-DDT results in decreased expression of ESR1 mRNA] (PMID 20206645)
- [Estradiol co-treated with Genistein co-treated with o,p'-DDT] affects the expression of ESR1 mRNA (PMID 11922773)
- Fulvestrant inhibits the reaction [o,p'-DDT results in decreased expression of ESR1 mRNA] (PMID 20206645)
- o,p'-DDT binds to and results in increased activity of ESR1 protein (PMID 12676605, 16626760, 20362049)
- [o,p'-DDT co-treated with Methoxychlor co-treated with Dieldrin] results in increased expression of ESR1 mRNA (PMID 11922773)
- o,p'-DDT inhibits the reaction [Estradiol binds to ESR1 protein] (PMID 14579009, 8930550)
- o,p'-DDT promotes the reaction [Estradiol results in increased activity of ESR1 protein] (PMID 26812056)
- o,p'-DDT binds to and results in increased activity of ESR2 protein (PMID 16626760, 9751507)
- o,p'-DDT promotes the reaction [[FSHB protein results in increased activity of FSHR protein] which results in increased abundance of Cyclic AMP] (PMID 26895433)
- [o,p'-DDT results in decreased activity of KCNA3 protein] which results in decreased import of Thallium (PMID 21362439)
- [o,p'-DDT results in decreased activity of KCNH2 protein] which results in decreased import of Thallium (PMID 21362439)
- 2-(2-amino-3-methoxyphenyl)-4H-1-benzopyran-4-one inhibits the reaction [o,p'-DDT results in increased phosphorylation of MAPK1 protein] (PMID 20678559)
- MAPK1 protein promotes the reaction [o,p'-DDT results in increased activity of NOTCH1 protein] (PMID 18791200)
- MAPK14 protein promotes the reaction [o,p'-DDT results in increased activity of NOTCH1 protein] (PMID 18791200)
- 2-(2-amino-3-methoxyphenyl)-4H-1-benzopyran-4-one inhibits the reaction [o,p'-DDT results in increased phosphorylation of MAPK3 protein] (PMID 20678559)
- pyrazolanthrone inhibits the reaction [o,p'-DDT results in increased phosphorylation of MAPK8 protein] (PMID 20678559)
- pyrazolanthrone inhibits the reaction [o,p'-DDT results in increased phosphorylation of MAPK9 protein] (PMID 20678559)
- 2-(2-amino-3-methoxyphenyl)-4H-1-benzopyran-4-one inhibits the reaction [o,p'-DDT results in increased expression of MUC5AC mRNA] (PMID 34167450)
- 2-(4-morpholinyl)-8-phenyl-4H-1-benzopyran-4-one inhibits the reaction [o,p'-DDT results in increased expression of MUC5AC mRNA] (PMID 34167450)
- 4-methyl-N1-(3-phenylpropyl)benzene-1,2-diamine inhibits the reaction [o,p'-DDT results in increased expression of MUC5AC mRNA] (PMID 34167450)
- Curcumin inhibits the reaction [o,p'-DDT results in increased expression of MUC5AC mRNA] (PMID 34167450)
- pyrazolanthrone inhibits the reaction [o,p'-DDT results in increased expression of MUC5AC mRNA] (PMID 34167450)
- SB 203580 inhibits the reaction [o,p'-DDT results in increased expression of MUC5AC mRNA] (PMID 34167450)
- Quercetin inhibits the reaction [o,p'-DDT results in increased expression of NCF1 mRNA] (PMID 35122929)
- Quercetin inhibits the reaction [o,p'-DDT results in increased expression of NCF2 mRNA] (PMID 35122929)
- Quercetin inhibits the reaction [o,p'-DDT results in increased expression of NCF4 mRNA] (PMID 35122929)
- o,p'-DDT promotes the reaction [NR1I3 protein modified form binds to NCOA1 protein] (PMID 21924250)
- o,p'-DDT results in increased phosphorylation of and results in increased activity of NOTCH1 protein (PMID 18791200)
- SB 203580 inhibits the reaction [o,p'-DDT results in increased activity of NOTCH1 protein] (PMID 18791200)
- U 0126 inhibits the reaction [o,p'-DDT results in increased activity of NOTCH1 protein] (PMID 18791200)
- Quercetin inhibits the reaction [o,p'-DDT results in increased expression of NOX1 mRNA] (PMID 35122929)
- o,p'-DDT binds to and results in increased activity of NR1I2 protein (PMID 16054614, 21115097, 33049310)
- o,p'-DDT inhibits the reaction [Hydrocortisone results in increased activity of NR3C1 protein] (PMID 26647222)
- o,p'-DDT inhibits the reaction [Aldosterone affects the localization of NR3C2 protein] (PMID 29149346)
- o,p'-DDT inhibits the reaction [Aldosterone results in increased activity of NR3C2 protein] (PMID 29149346)
- 2-(2-amino-3-methoxyphenyl)-4H-1-benzopyran-4-one inhibits the reaction [o,p'-DDT results in increased expression of PGR mRNA] (PMID 20206645)
- Fulvestrant inhibits the reaction [o,p'-DDT results in increased expression of PGR mRNA] (PMID 20206645)
- o,p'-DDT inhibits the reaction [16 alpha-ethyl-21-hydroxy-19-nor-4-pregnene-3,20-dione results in increased activity of PGR protein] (PMID 26022396)
- o,p'-DDT inhibits the reaction [Progesterone binds to PGR protein] (PMID 14579009)
- o,p'-DDT inhibits the reaction [Progesterone results in increased expression of PGR protein] (PMID 18262749)
- ICI 164384 inhibits the reaction [o,p'-DDT results in increased expression of PRL mRNA] (PMID 8968093)
- 6-isopropoxy-9-oxoxanthene-2-carboxylic acid inhibits the reaction [o,p'-DDT results in increased expression of PTGS2 mRNA] (PMID 20678559)
- 6-isopropoxy-9-oxoxanthene-2-carboxylic acid inhibits the reaction [o,p'-DDT results in increased expression of PTGS2 protein] (PMID 20678559)
- AH 23848 inhibits the reaction [o,p'-DDT results in increased expression of PTGS2 mRNA] (PMID 20678559)
- AH 23848 inhibits the reaction [o,p'-DDT results in increased expression of PTGS2 protein] (PMID 20678559)
- [N-(2-cyclohexyloxy-4-nitrophenyl)methanesulfonamide results in decreased activity of PTGS2 protein] which results in decreased susceptibility to o,p'-DDT (PMID 20678559)
- [o,p'-DDT results in increased expression of PTGS2 protein] which results in increased abundance of Dinoprostone (PMID 20678559)
- o,p'-DDT inhibits the reaction [Dihydrotestosterone binds to SHBG protein] (PMID 9171990)
- 2-(2-amino-3-methoxyphenyl)-4H-1-benzopyran-4-one inhibits the reaction [o,p'-DDT results in increased expression of TFF1 mRNA] (PMID 20206645)
- Fulvestrant inhibits the reaction [o,p'-DDT results in increased expression of TFF1 mRNA] (PMID 18700809, 20206645)
- ICI 164384 inhibits the reaction [o,p'-DDT results in increased expression of TFF1 mRNA] (PMID 8968093)
- o,p'-DDT binds to and results in increased activity of THRB protein (PMID 33049310)

Effects on cell and tissue processes:
- o,p'-DDT results in increased adipose tissue development, in Liver (PMID 31746186)
- Fulvestrant inhibits the reaction [o,p'-DDT results in increased cell chemotaxis], in MCF-7 Cells (PMID 26225806)
- o,p'-DDT results in increased cell chemotaxis, in MCF-7 Cells (PMID 26225806)
- o,p'-DDT results in decreased cell migration, in Breast, Cell Line, Tumor (PMID 23913582)
- o,p'-DDT results in increased cell migration, in MCF-7 Cells (PMID 23913582)
- ICI 164384 inhibits the reaction [o,p'-DDT results in increased cell population proliferation], in MCF-7 Cells (PMID 8968093)
- o,p'-DDT affects cell population proliferation, in HEK293 Cells (PMID 17599374)
- o,p'-DDT results in decreased cell population proliferation, in MCF-7 Cells (PMID 23913582)
- o,p'-DDT results in increased cell population proliferation, in MCF-7 Cells (PMID 8968093)
- o,p'-DDT results in increased cell population proliferation, in Mammary Glands, Human, Cell Line, Tumor (PMID 8968093)
- [Quercetin results in decreased cellular response to toxic substance] which results in decreased susceptibility to o,p'-DDT, in Liver, Hepatocytes, Cell Line (PMID 35122929)
- o,p'-DDT results in decreased cognition, in Brain (PMID 16818570)
- o,p'-DDT results in decreased developmental growth, in Fetus (PMID 25095280)
- o,p'-DDT results in increased DNA modification, in Liver, Hepatocytes, Cell Line (PMID 35122929)
- Quercetin inhibits the reaction [o,p'-DDT results in increased DNA modification], in Liver, Hepatocytes, Cell Line (PMID 35122929)
- o,p'-DDT results in increased glutathione metabolic process, in Liver, Hepatocytes, Cell Line (PMID 35122929)
- [o,p'-DDT results in increased glutathione metabolic process] which results in increased oxidation of Glutathione, in Liver, Hepatocytes, Cell Line (PMID 35122929)
- Quercetin inhibits the reaction [o,p'-DDT results in increased glutathione metabolic process], in Liver, Hepatocytes, Cell Line (PMID 35122929)
- Quercetin inhibits the reaction [[o,p'-DDT results in increased glutathione metabolic process] which results in increased oxidation of Glutathione], in Liver, Hepatocytes, Cell Line (PMID 35122929)
- [o,p'-DDT results in increased negative regulation of transferase activity] which results in decreased glutathione transferase activity, in Liver, Hepatocytes, Cell Line (PMID 35122929)
- Quercetin inhibits the reaction [[o,p'-DDT results in increased negative regulation of transferase activity] which results in decreased glutathione transferase activity], in Liver, Hepatocytes, Cell Line (PMID 35122929)
- o,p'-DDT results in decreased head development, in Head (PMID 25095280)
- o,p'-DDT results in decreased homotypic cell-cell adhesion, in MCF-7 Cells (PMID 26225806)
- o,p'-DDT affects insulin metabolic process, in Plasma (PMID 31746186)
- o,p'-DDT inhibits the reaction [Aldosterone results in increased mineralocorticoid receptor signaling pathway], in Muscle, Smooth, Vascular, Cells, Cultured (PMID 29149346)
- o,p'-DDT inhibits the reaction [Aldosterone results in increased negative regulation of cell population proliferation], in Liver, Cell Line, Tumor (PMID 29149346)
- o,p'-DDT results in increased negative regulation of cellular metabolic process, in Liver, Hepatocytes, Cell Line (PMID 35122929)
- Quercetin inhibits the reaction [o,p'-DDT results in increased negative regulation of cellular metabolic process], in Liver, Hepatocytes, Cell Line (PMID 35122929)
- o,p'-DDT results in increased negative regulation of DNA-binding transcription factor activity, in Osteoblasts, Cell Line, Tumor (PMID 26022396)
- [o,p'-DDT results in increased negative regulation of DNA-binding transcription factor activity] which results in decreased susceptibility to Dihydrotestosterone, in Osteoblasts, Cell Line, Tumor (PMID 26022396)
- o,p'-DDT results in increased negative regulation of glutathione peroxidase activity, in Liver, Hepatocytes, Cell Line (PMID 35122929)
- Quercetin inhibits the reaction [o,p'-DDT results in increased negative regulation of glutathione peroxidase activity], in Liver, Hepatocytes, Cell Line (PMID 35122929)
- o,p'-DDT results in increased negative regulation of mitochondrial membrane potential, in Liver, Hepatocytes, Cell Line (PMID 35122929)
- Quercetin inhibits the reaction [o,p'-DDT results in increased negative regulation of mitochondrial membrane potential], in Liver, Hepatocytes, Cell Line (PMID 35122929)
- 2-tert-butylhydroquinone inhibits the reaction [o,p'-DDT results in increased negative regulation of protein localization to nucleus], in Liver, Hepatocytes, Cell Line (PMID 35122929)
- 2-tert-butylhydroquinone inhibits the reaction [[o,p'-DDT results in increased negative regulation of protein localization to nucleus] which affects the localization of NFE2L2 protein], in Liver, Hepatocytes, Cell Line (PMID 35122929)
- o,p'-DDT results in increased negative regulation of protein localization to nucleus, in Liver, Hepatocytes, Cell Line (PMID 35122929)
- [o,p'-DDT results in increased negative regulation of protein localization to nucleus] which affects the localization of NFE2L2 protein, in Liver, Hepatocytes, Cell Line (PMID 35122929)
- Quercetin inhibits the reaction [o,p'-DDT results in increased negative regulation of protein localization to nucleus], in Liver, Hepatocytes, Cell Line (PMID 35122929)
- Quercetin inhibits the reaction [[o,p'-DDT results in increased negative regulation of protein localization to nucleus] which affects the localization of NFE2L2 protein], in Liver, Hepatocytes, Cell Line (PMID 35122929)
- o,p'-DDT results in increased negative regulation of superoxide dismutase activity, in Liver, Hepatocytes, Cell Line (PMID 35122929)
- Quercetin inhibits the reaction [o,p'-DDT results in increased negative regulation of superoxide dismutase activity], in Liver, Hepatocytes, Cell Line (PMID 35122929)
- [[Insecticides results in increased abundance of o,p'-DDT] which results in increased negative regulation of thyroid hormone generation] which results in decreased abundance of Thyroxine, in Blood (PMID 31284115)
- o,p'-DDT results in increased negative regulation of transferase activity, in Liver, Hepatocytes, Cell Line (PMID 35122929)
- Quercetin inhibits the reaction [o,p'-DDT results in increased negative regulation of transferase activity], in Liver, Hepatocytes, Cell Line (PMID 35122929)
- o,p'-DDT results in increased positive regulation of apoptotic process, in Liver, Hepatocytes, Cell Line (PMID 35122929)
- Quercetin inhibits the reaction [o,p'-DDT results in increased positive regulation of apoptotic process], in Liver, Hepatocytes, Cell Line (PMID 35122929)
- o,p'-DDT inhibits the reaction [Estradiol results in increased positive regulation of cell population proliferation], in MCF-7 Cells (PMID 28531659)
- o,p'-DDT results in increased positive regulation of cell population proliferation, in MCF-7 Cells (PMID 28531659)
- o,p'-DDT results in increased positive regulation of cytolysis, in Liver, Hepatocytes, Cell Line (PMID 35122929)
- Quercetin inhibits the reaction [o,p'-DDT results in increased positive regulation of cytolysis], in Liver, Hepatocytes, Cell Line (PMID 35122929)
- o,p'-DDT results in increased positive regulation of DNA-binding transcription factor activity, in Osteoblasts, Cell Line, Tumor (PMID 26022396)
- o,p'-DDT results in increased positive regulation of intracellular estrogen receptor signaling pathway, in Osteoblasts, Cell Line, Tumor (PMID 26022396)
- 2-tert-butylhydroquinone inhibits the reaction [o,p'-DDT results in increased positive regulation of reactive oxygen species biosynthetic process], in Liver, Hepatocytes, Cell Line (PMID 35122929)
- o,p'-DDT results in increased positive regulation of reactive oxygen species biosynthetic process, in Liver, Hepatocytes, Cell Line (PMID 35122929)
- Quercetin inhibits the reaction [o,p'-DDT results in increased positive regulation of reactive oxygen species biosynthetic process], in Liver, Hepatocytes, Cell Line (PMID 35122929)
- o,p'-DDT results in decreased progesterone receptor signaling pathway, in Osteoblasts, Cell Line, Tumor (PMID 26022396)
- [o,p'-DDT results in decreased progesterone receptor signaling pathway] which results in decreased susceptibility to 16 alpha-ethyl-21-hydroxy-19-nor-4-pregnene-3,20-dione, in Osteoblasts, Cell Line, Tumor (PMID 26022396)
- o,p'-DDT affects protein import into nucleus, in A549 Cells (PMID 34167450)
- [o,p'-DDT affects protein import into nucleus] which results in increased import of FOS protein, in A549 Cells (PMID 34167450)
- [o,p'-DDT affects protein import into nucleus] which results in increased import of JUN protein, in A549 Cells (PMID 34167450)
- [o,p'-DDT affects protein import into nucleus] which results in increased import of RELA protein, in A549 Cells (PMID 34167450)
